Automatic matches of the figure's words to Homo sapiens gene names (unchecked): CASP8, CASP3, TGFB1, CASP9, NFKB1, TNF

Caption: The network pharmacology of targets of anemoside B4 against pneumonia. The nodes in the network are colored and placed in different locations according to the source of the component, and the node size is customized according to its degree in the network
Paper: Anemoside B4 protects against Klebsiella pneumoniae- and influenza virus FM1-induced pneumonia via the TLR4/Myd88 signaling pathway in mice. Jia He, et al. Chin Med. 2020;15:68. PMC7330533, F2
Pathway figure: Network pharmacology of targets of anemoside B4 against pneumonia
